Glutathione S-transferase A1 (gene GSTA1, UniProt P08263, HMDBP00816, locus 6p12.1); also called GST HA subunit 1, GST class-alpha member 1, GST-epsilon, GSTA1-1, GTH1

Organism: Homo sapiens
Type: enzyme
EC: 2.5.1.18, 5.3.3.-, 1.11.1.12
Location: Cytoplasm
General function: Involved in glutathione transferase activity
Specific function: Conjugation of reduced glutathione to a wide number of exogenous and endogenous hydrophobic electrophiles.
Domains: GST_C (PF00043), GST_N (PF02798)

Reactions:
RX+Glutathione = HX+R-S-glutathione (experimental data)
RX+Glutathione = Halide + R-S-Glutathione (experimental data; R03522)
Naphthalene epoxide + Glutathione = (1R)-Hydroxy-(2R)-glutathionyl-1,2-dihydronaphthalene (experimental data; R07002)
(1S,2R)-Naphthalene 1,2-oxide + Glutathione = (1R)-Glutathionyl-(2R)-hydroxy-1,2-dihydronaphthalene (experimental data; R07003)
(1S,2R)-Naphthalene 1,2-oxide + Glutathione = (1S)-Hydroxy-(2S)-glutathionyl-1,2-dihydronaphthalene (experimental data; R07004)
1-Nitronaphthalene-7,8-oxide + Glutathione = 1-Nitro-7-hydroxy-8-glutathionyl-7,8-dihydronaphthalene (experimental data; R07023)
1-Nitronaphthalene-7,8-oxide + Glutathione = 1-Nitro-7-glutathionyl-8-hydroxy-7,8-dihydronaphthalene (experimental data; R07024)
1-Nitronaphthalene-5,6-oxide + Glutathione = 1-Nitro-5-hydroxy-6-glutathionyl-5,6-dihydronaphthalene (experimental data; R07025)
1-Nitronaphthalene-5,6-oxide + Glutathione = 1-Nitro-5-glutathionyl-6-hydroxy-5,6-dihydronaphthalene (experimental data; R07026)
Bromobenzene-3,4-oxide + Glutathione = 3,4-Dihydro-3-hydroxy-4-S-glutathionyl bromobenzene (experimental data; R07069)
Bromobenzene-2,3-oxide + Glutathione = 2,3-Dihydro-2-S-glutathionyl-3-hydroxy bromobenzene (experimental data; R07070)
Benzo[a]pyrene-4,5-oxide + Glutathione = 4,5-Dihydro-4-hydroxy-5-S-glutathionyl-benzo[a]pyrene (experimental data; R07083)
reaction R07084 (experimental data)
2,2-Dichloroacetaldehyde + Glutathione = S-(2,2-Dichloro-1-hydroxy)ethyl glutathione (experimental data; R07091)
reaction R07092 (experimental data)
reaction R07093 (experimental data)
2-(S-Glutathionyl)acetyl chloride + Glutathione = 2-(S-Glutathionyl)acetyl glutathione + Hydrochloric acid (experimental data; R07094)
reaction R07100 (experimental data)
reaction R07113 (experimental data)
reaction R07116 (experimental data)
reaction R08280 (experimental data)
2,3-Epoxyaflatoxin B1 + Glutathione = Aflatoxin B1exo-8,9-epoxide-GSH (experimental data; R09409)

Associated metabolites:
Glutathione (PMID 17425746, 17346923, 17333241, 10592235, 15822171, 1782341); Sulfate; Water; Hydrochloric acid; Busulfan (PMID 16448639, 20672371, 18194479); Naphthalene epoxide; (1R)-Hydroxy-(2R)-glutathionyl-1,2-dihydronaphthalene; (1S,2R)-Naphthalene 1,2-oxide; (1R)-Glutathionyl-(2R)-hydroxy-1,2-dihydronaphthalene; (1S)-Hydroxy-(2S)-glutathionyl-1,2-dihydronaphthalene; 1-Nitronaphthalene-7,8-oxide; 1-Nitro-7-hydroxy-8-glutathionyl-7,8-dihydronaphthalene; 1-Nitro-7-glutathionyl-8-hydroxy-7,8-dihydronaphthalene; 1-Nitronaphthalene-5,6-oxide; 1-Nitro-5-hydroxy-6-glutathionyl-5,6-dihydronaphthalene; 1-Nitro-5-glutathionyl-6-hydroxy-5,6-dihydronaphthalene; Bromobenzene-3,4-oxide; 3,4-Dihydro-3-hydroxy-4-S-glutathionyl bromobenzene; Bromobenzene-2,3-oxide; 2,3-Dihydro-2-S-glutathionyl-3-hydroxy bromobenzene; Benzo[a]pyrene-4,5-oxide; 4,5-Dihydro-4-hydroxy-5-S-glutathionyl-benzo[a]pyrene; Benzo[a]pyrene-7,8-diol; 7,8-Dihydro-7-hydroxy-8-S-glutathionyl-benzo[a]pyrene; 2,2-Dichloroacetaldehyde; S-(2,2-Dichloro-1-hydroxy)ethyl glutathione; 1,1-Dichloroethylene epoxide; 2-(S-Glutathionyl)acetyl chloride; Chloroacetyl chloride; S-(2-Chloroacetyl)glutathione; 2-(S-Glutathionyl)acetyl glutathione; Trichloroethylene; S-(1,2-Dichlorovinyl)glutathione; 1,2-Dibromoethane; Hydrogen Ion; Glutathione episulfonium ion; Bromide; 2-Bromoacetaldehyde; S-(Formylmethyl)glutathione; Aldophosphamide; 4-Glutathionyl cyclophosphamide; 2,3-Epoxyaflatoxin B1; Aflatoxin B1exo-8,9-epoxide-GSH

Pathways:
Chemical carcinogenesis - DNA adducts (map05204); Drug metabolism - cytochrome P450 (map00982); Glutathione metabolism (map00480); Metabolism of xenobiotics by cytochrome P450 (map00980)

Gene Ontology:
Biological process: xenobiotic metabolic process; glutathione metabolic process
Cellular component: cytosol
Function: catalytic activity; glutathione transferase activity; transferase activity, transferring alkyl or aryl (other than methyl) groups; transferase activity
Molecular function: glutathione transferase activity
Process: metabolic process

References:
PMID 15489334, PMID 3800996, PMID 3036131, PMID 3678589, PMID 3031680, PMID 1731620, PMID 1330133, PMID 3138230, PMID 8431482, PMID 2604726, PMID 2018473, PMID 8331657, PMID 8591048